Organism: Homo sapiens

Regulation collected from pathway and interaction resources:
AR (Androgen receptor) regulates transcription of [this gene product] [HTRIdb; PMID 20610535]
FOXP3 (Forkhead box protein P3) regulates transcription of [this gene product] [HTRIdb; PMID 20554955]

Intercellular roles and location: intracellular

Target: TOGARAM2
Identifier: Q6ZUX3
Protein name: TOG array regulator of axonemal microtubules protein 2